SH3BGRL3 (SH3 domain binding glutamic acid-rich protein like 3)
Signalling relations curated in SPIKE. Organism: Homo sapiens.

- Interacts with: ERBB2 [PMID 16729043]